Organism: Pseudomonas aeruginosa PAO1
Location: Outer Membrane
General function: transport
Specific function: drug transmembrane transporter activity, transporter activity, lipid binding

Gene Ontology
Component: membrane
Function: drug transmembrane transporter activity; transporter activity; lipid binding
Process: transport

Protein: Major intrinsic multiple antibiotic resistance efflux outer membrane protein OprM precursor (oprM, PA0427)